PCDHB3: pathway-derived functional interactions
Reactome functional interaction network. Organism: Homo sapiens.

PCDHB3 is acted on by [catalysis, same complex, shared input] CTNNB1.
PCDHB3 is functionally linked, without direction, to [same complex, shared input] ACTA1, ACTA2, ACTB, ACTBL2, ACTC1, ACTG1, ACTG2, CTNNA2.
PCDHB3 is functionally linked, without direction, to [same complex] CTNNA1, CTNNA3, CTNNAL1.
PCDHB3 is functionally linked, without direction, to [shared input] CDH1, CDH10, CDH11, CDH12, CDH13, CDH15, CDH16, CDH17, CDH18, CDH19, CDH20, CDH22, CDH23, CDH24, CDH3, CDH4, CDH5, CDH6, CDH7, CDH8, CDH9, CDHR1, CDHR2, CELSR1, CELSR2, CELSR3, DCHS1, FAT1, FAT2, PCDH1, PCDH10, PCDH11X, PCDH11Y, PCDH12, PCDH15, PCDH20, PCDH7, PCDH8, PCDH9, PCDHA1, PCDHA10, PCDHA11, PCDHA12, PCDHA13, PCDHA2, PCDHA3, PCDHA4, PCDHA5, PCDHA6, PCDHA7, PCDHA8, PCDHA9, PCDHAC1, PCDHAC2, PCDHB1, PCDHB10, PCDHB11, PCDHB12, PCDHB13, PCDHB14, PCDHB15, PCDHB16, PCDHB2, PCDHB4, PCDHB5, PCDHB6, PCDHB7, PCDHB8, PCDHGA1, PCDHGA10, PCDHGA11, PCDHGA12, PCDHGA2, PCDHGA3, PCDHGA5, PCDHGA6, PCDHGA7, PCDHGA8, PCDHGB1, PCDHGB2, PCDHGB4, PCDHGB6, PCDHGB7, PCDHGC3, PCDHGC4, PCDHGC5.